Molting hormone biosynthesis, insects, 2,22,25-trideoxyecdysone => ecdysone => 20-hydroxyecdysone
KEGG module M01013
Type: Pathway module

Reaction steps:
1) 2,22,25-Trideoxyecdysone => 2,22-Dideoxyecdysone. 2,22,25-Trideoxyecdysone <=> 2,22-Dideoxyecdysone (R08133, EC 1.14.-.-); catalysed by ecdysteroid 25-hydroxylase (PHM, CYP306A1, K10720).
2) 2,22-Dideoxyecdysone => 2-Deoxyecdysone. 2,22-Dideoxyecdysone + Oxygen + 2 Reduced adrenal ferredoxin + 2 H+ <=> 2-Deoxyecdysone + 2 Oxidized adrenal ferredoxin + H2O (R08134, EC 1.14.15.44, 1.14.-.-); catalysed by 3-dehydro-2,22-dideoxyecdysone 22-hydroxylase (DIB, CYP302A1, K10721).
3) 2-Deoxyecdysone => Ecdysone. 2-Deoxyecdysone <=> Ecdysone (R08135, EC 1.14.-.-); catalysed by ecdysteroid 2-hydroxylase (SAD, CYP315A1, K10722).
4) Ecdysone => 20-Hydroxyecdysone. Ecdysone + Reduced acceptor + Oxygen <=> 20-Hydroxyecdysone + Acceptor + H2O (R02374, EC 1.14.99.22); catalysed by ecdysone 20-monooxygenase (SHD, CYP314A1, K10723).

Required orthologs, block by block:
1) ecdysteroid 25-hydroxylase (PHM, CYP306A1, K10720)
2) 3-dehydro-2,22-dideoxyecdysone 22-hydroxylase (DIB, CYP302A1, K10721)
3) ecdysteroid 2-hydroxylase (SAD, CYP315A1, K10722)
4) ecdysone 20-monooxygenase (SHD, CYP314A1, K10723)

Logical definition:
K10720 K10721 K10722 K10723

Pathways:
* Insect hormone biosynthesis (map00981)
* Metabolic pathways (map01100)
